Reaction: Periplasmic lipopolysaccharide group O:58 with a long O antigen polysaccharide (MNXM1092175) + undecaprenyl diphosphate (MNXM1364680) = Periplasmic O antigen group O:58 polysaccharide with a long chain length (25 repeat units) (MNXM1092383) + Core oligosaccharide lipid A (MNXM47647)
Not balanced or not checked.
Compounds:
- Periplasmic lipopolysaccharide group O:58 with a long O antigen polysaccharide (MNXM1092175; biggM:LPS58__L)
- undecaprenyl diphosphate (MNXM1364680; chebi:53042), C55H92O7P2, charge 0, SMILES CC(C)=CCCC(C)=CCCC(C)=CCCC(C)=CCCC(C)=CCCC(C)=CCCC(C)=CCCC(C)=CCCC(C)=CCCC(C)=CCCC(C)=CCOP(=O)(O)OP(=O)(O)O
- Periplasmic O antigen group O:58 polysaccharide with a long chain length (25 repeat units) (MNXM1092383; biggM:OA58__L)
- Core oligosaccharide lipid A (MNXM47647; biggM:colipa), C176H307N2O100P4, charge -7, SMILES CCCCCCCCCCCCCC(=O)OC(CCCCCCCCCCC)CC(=O)OC1C(NC(=O)CC(CCCCCCCCCCC)OC(=O)CCCCCCCCCCC)C(OCC2OC(OP(=O)([O-])O)C(NC(=O)CC(O)CCCCCCCCCCC)C(OC(=O)CC(O)CCCCCCCCCCC)C2O)OC(COC2(C(=O)[O-])CC(OC3(C(=O)[O-])CC(OC4(C(=O)[O-])CC(O)C(O)C(C(O)CO)O4)C(OC4OC(C)C(O)C(O)C4O)C(C(O)CO)O3)C(OC3OC(C(O)CO)C(OP(=O)([O-])O)C(OC4OC(C(O)COC5OC(C(O)CO)C(O)C(O)C5O)C(OP(=O)([O-])O)C(OC5OC(COC6OC(CO)C(O)C(O)C6O)C(O)C(OC6OC(CO)C(O)C(O)C6OC6OC(COC7OC(C(O)CO)C(O)C(O)C7O)C(O)C(O)C6O)C5O)C4O)C3O)C(C(O)CO)O2)C1OP(=O)([O-])O

The same reaction in each source database:
- BiGG: H+ + Undecaprenyl diphosphate + Periplasmic lipopolysaccharide group O:58 with a long O antigen polysaccharide = Core oligosaccharide lipid A + Periplasmic O antigen group O:58 polysaccharide with a long chain length (25 repeat units)

Names: Long O-antigen consisting of 25 repeat units group O:58 to lipopolysaccharide ligase

Source identifiers: BiGG OA58LL
MetaNetX MNXR160049
